Pathway figure: FCRL1 knockdown impairs B-cell lymphoma growth by disrupting pro-survival signaling
Paper: Emerging Roles of Fc Receptor-Like 1 in Immunotherapy of Diffuse Large B-Cell Lymphoma. Kayce Blumenstock, et al. Biocell. 2025 Oct 22;49(10). PMC12981233, F2
Automatic matches of the figure's words to Homo sapiens gene names (unchecked): MYC, FCRL1, CCND1

Caption: FCRL1 knockdown impairs B-cell lymphoma growth by disrupting pro-survival signaling. In B-cell malignancies driven by BCR-ABL and MYC oncogenic signaling, FCRL1 overexpression sustains cancer cell proliferation via activation of the PI3K-AKT-mTOR pathway, leading to elevated Cyclin D1 expression and unchecked tumor growth. Following FCRL1 knockdown, malignant B-cells exhibit reduced PI3K-AKT-mTOR signaling (low pAKT), resulting in downregulation of Cyclin D1 and subsequent G1 cell cycle arrest. This suppression of proliferative drivers correlates with significantly reduced tumor growth, highlighting FCRL1 as a potential therapeutic target in B-cell malignancies. This figure was created using Biorender software (version 201)
